Rho GTPase Effectors and NAD Metabolism in Cancer Immune Suppression
Rho GTPase Effectors and NAD Metabolism in Cancer Immune Suppression. Mahmoud Chaker, et al. Expert Opin Ther Targets. 2018 Jan;22(1):9-17. PMC6056002, F1

Tumors thrive in a milieu of different types of cells including fibroblasts and collagen. Tumor stromal cells regulate the function of several types of immune cells such as Tregs, TH17, macrophages and MDSCs. Mutant ras promotes canonical RAF-MAPK-ERK-MEK pathway and also activates the Rho GTPase effector protein PAK4. RAF and PAK4 regulate the expression of pro-pro-survival signaling molecules that directly promote immune checkpoint protein PD-1 activation. PD-1 in turn block proper activation of immune surveillance molecules. NAMPT, a rate limiting enzyme in NADPH turnover, can directly activate PD-1 expression.

Possible Homo sapiens genes, matched automatically to the figure's text: RHO, PAK4, GSK3B, CTNNB1, NAMPT
